Regulon: TPP regulon
Species: Clostridium acetobutylicum ATCC 824
Database: RegPrecise 3
Biological process: Thiamine biosynthesis
Effector: Thiamine pyrophosphate
Regulator family: RF00059
Regulog: TPP - Clostridiaceae
Regulator type: RNA regulatory element
Size: 14 genes in 5 operons
Method: comparative genomics reconstruction; positions are relative to the first gene's start codon

Regulated operons:
Operon COG0084-COG0011-thiX-thiY-thiZ
  Element: TTTAGTGCTAGGGGT... at -156 (score 72.3)
  COG0084 (CAC1397): TatD-related deoxyribonuclease, COG0084
  COG0011 (CAC1398): Cytoplasmic thiamin-binding component of thiamin ABC transporter, COG0011 family
  thiX (CAC1399): Thiamin ABC transporter, transmembrane component
  thiY (CAC1400): Thiamin ABC transporter, substrate-binding component
  thiZ (CAC1401): Thiamin ABC transporter, ATPase component
Operon thiT
  Element: ATATGTGCTAGGGGT... at -201 (score 72.8)
  thiT (CAC2928): Substrate-specific component ThiT of thiamin ECF transporter
Operon thiC
  Element: ATATTTTAGCTAGGG... at -242 (score 55.9)
  thiC (CAC3014): Thiamine biosynthesis protein ThiC
Operon thiM-thiD
  Element: TAATATTTTTCAGGG... at -196 (score 53.4)
  thiM (CAC3096): Hydroxyethylthiazole kinase (EC 2.7.1.50)
  thiD (CAC3095): Phosphomethylpyrimidine kinase (EC 2.7.4.7)
Operon thiS-CAC2923-thiG-thiH-tenI
  Element: AATATAGTTAACGGG... at -212 (score 73.8)
  thiS (CAC2924): thiamine biosynthesis protein ThiS
  CAC2923: Sulfur carrier protein adenylyltransferase ThiF
  thiG (CAC2922): Thiazole biosynthesis protein ThiG
  thiH (CAC2921): Thiazole biosynthesis protein ThiH
  tenI (CAC2920): Thiamin-phosphate pyrophosphorylase (EC 2.5.1.3)
